Pathway figure: The metabolic pathway for Hyaluronic Acid production
Paper: Heterologous Hyaluronic Acid Production in Kluyveromyces lactis. Antonio M. V. Gomes, et al. Microorganisms. 2019 Sep;7(9):294. PMC6780701, Figure 1
Text mining of the figure suggests these Homo sapiens genes: WDTC1

Caption: The metabolic pathway for Hyaluronic Acid production. In green, the enzymes that are not present in the metabolism of K. lactis but are necessary for the synthesis of Hyaluronic Acid.
